Pathway figure: Protein-protein network analysis using the DE genes (log2 fold > 2 and < 2) in the transcriptomic profiles of the cows with PTB-associated lesions versus the control group
Paper: RNA-Seq analysis of ileocecal valve and peripheral blood from Holstein cattle infected with Mycobacterium avium subsp. paratuberculosis revealed dysregulation of the CXCL8/IL8 signaling pathway. Marta Alonso-Hearn, et al. Sci Rep. 2019;9:14845. PMC6795908, Figure 5
Automatic matches of the figure's words to Homo sapiens gene names (unchecked): LTB, HPGD, PIGK, PIGM, EREG, TAF13, FOS, HBEGF, NAGS, PYGM, AGL, TNNT2, SELE, ANPEP, PTGIR, CLGN, SPARC, CDYL2, SLC10A2, ACADM, MOCS2, LDHA, SCOC, CENPK, CHST4, UGT2B10, APOC3, CUBN, ALG10, AASDH, PTGFR, CTH, ADIPOQ, APOB

Caption: Protein-protein network analysis using the DE genes (log2 fold > 2 and < 2) in the transcriptomic profiles of the cows with PTB-associated lesions versus the control group. (a) Using the DE genes in the PB samples from the animals with focal lesions, two HBEGF-IL8 and TAC3-F2RL3 functional interactions were detected. (b) In the PB samples from the cows with diffuse lesions, two IL8 and COL1A2 centered networks were observed. (c) When the DE genes in the ICV transcriptomic profiles of the cows with focal lesions were used, a IL8 centered network was also obtained. (d) A MAPK8 centered network was retrieved when the DE genes in the ICV transcriptomic profile of the cows with diffuse lesions were searched in the STRING database. Individual nodes represent proteins with relationships represented by edges. The confidence score (>0.7) of each interaction is mapped to the edge thickness. The proteins with no associations to other proteins in the networks were hidden.
